Kinetic measurements of one enzymatic reaction
Homo sapiens: dihydroxyphenylalanine transaminase (EC 2.6.1.49). Source: Inhibition of human and rat hepatic aminotransferase activity with L-3,4-dihydroxyphenylalanine by inhibitors of peripheral aromatic amino acid decarboxylase (PMID 423884).
  forward direction; tissue liver; inhibited by Carbidopa; cofactor Pyridoxal phosphate
Rattus norvegicus: dihydroxyphenylalanine transaminase (EC 2.6.1.49).
  forward direction; rate law Michaelis-Menten; pH 8.5, 37 °C; Km(L-Dopa) 0.0017 ± 0.0004 M, concentration(Pyridoxal phosphate) 0.000108 M, concentration(2-Oxoglutarate) 0.002 M, concentration(L-Dopa) 0.0004 to 0.002 M
Rattus norvegicus: dihydroxyphenylalanine transaminase (EC 2.6.1.49). Source: Inhibition of human and rat hepatic aminotransferase activity with L-3,4-dihydroxyphenylalanine by inhibitors of peripheral aromatic amino acid decarboxylase (PMID 423884).
  forward direction; tissue liver; inhibited by Carbidopa; cofactor Pyridoxal phosphate; IC50(Carbidopa) 2.1e-06 ± 5e-07 M, concentration(Pyridoxal phosphate) 0.000108 M, concentration(L-Dopa) 0.00463 M, concentration(2-Oxoglutarate) 0.00714 M

Reaction: 2-Oxoglutarate + L-Dopa <-> L-Glutamate + 3-(3,4-Dihydroxyphenyl)pyruvate (SABIO-RK)